Organism: Homo sapiens
Source: TRRUST v2
Content: regulatory links found by sentence-based text mining and checked by hand

Activated targets (2):
- CXCR4 (C-X-C motif chemokine receptor 4): PMID 20068066
- BCL2L1 (BCL2 like 1): PMID 10871843

Targets reported both ways (1):
- MITF (melanocyte inducing transcription factor): PMID 20925909, 21965087, 19074888, 19026785, 9500554

Targets, direction not stated (3):
- DPYSL2 (dihydropyrimidinase like 2): PMID 17229153
- MET (MET proto-oncogene, receptor tyrosine kinase): PMID 8633043
- SHH (sonic hedgehog signaling molecule): PMID 20569257

Transcription factor: PAX3 (paired box 3)
